MNXR127861: 21-hydroxysteroid dehydrogenase (NAD(+))

Reaction: NADH (MNXM10) + H(+) (MNXM1) + 17alpha-hydroxypregn-4-en-3,11,20-trione-21-al (MNXM728907) = cortisone (MNXM731048) + NAD(+) (MNXM8)
Mass and charge balanced.
Compounds:
- NADH (MNXM10; chebi:57945), C21H27N7O14P2, charge -2, SMILES NC(=O)C1=CN([C@@H]2O[C@H](COP(=O)([O-])OP(=O)([O-])OC[C@H]3O[C@@H](N4C=NC5=C4N=CN=C5N)[C@H](O)[C@@H]3O)[C@@H](O)[C@H]2O)C=CC1
- H(+) (MNXM1; mnx:PROTON), H, charge 1, SMILES [H+]
- 17alpha-hydroxypregn-4-en-3,11,20-trione-21-al (MNXM728907; chebi:78596), C21H26O5, charge 0, SMILES C[C@]12CCC(=O)C=C1CC[C@@H]1[C@@H]2C(=O)C[C@@]2(C)[C@H]1CC[C@]2(O)C(=O)C=O
- cortisone (MNXM731048; chebi:16962), C21H28O5, charge 0, SMILES C[C@]12CCC(=O)C=C1CC[C@@H]1[C@@H]2C(=O)C[C@@]2(C)[C@H]1CC[C@]2(O)C(=O)CO
- NAD(+) (MNXM8; chebi:57540), C21H26N7O14P2, charge -1, SMILES NC(=O)C1=CC=C[N+]([C@@H]2O[C@H](COP(=O)([O-])OP(=O)([O-])OC[C@H]3O[C@@H](N4C=NC5=C4N=CN=C5N)[C@H](O)[C@@H]3O)[C@@H](O)[C@H]2O)=C1
EC numbers: 1.1.1.150 (21-hydroxysteroid dehydrogenase (NAD(+)))

The same reaction in each source database:
- Rhea 42016: cortisone + NAD(+) = 17alpha-hydroxypregn-4-en-3,11,20-trione-21-al + NADH + H(+)
- SABIO-RK 11536: NADH + H+ + 21-Dehydrocortisone = NAD+ + Cortisone
